Compound: Naphthalene
KEGG compound C00829

[Properties]
* Formula: C10H8
* Exact mass: 128.0626
* Mol weight: 128.17

[Reactions]
* Naphthalene + Oxygen + NADH + H+ <=> cis-1,2-Dihydronaphthalene-1,2-diol + NAD+ (R02968, EC 1.14.12.12)
* Naphthalene + NADPH + Oxygen + H+ <=> (1R,2S)-Naphthalene 1,2-oxide + NADP+ + H2O (R07000, EC 1.14.14.1, 1.14.14.-)
* Naphthalene + NADPH + Oxygen + H+ <=> (1S,2R)-Naphthalene 1,2-oxide + NADP+ + H2O (R07001, EC 1.14.14.1, 1.14.14.-)

[Pathways]
* Naphthalene degradation (map00626)
* Metabolism of xenobiotics by cytochrome P450 (map00980)
* Metabolic pathways (map01100)
* Microbial metabolism in diverse environments (map01120)
* Degradation of aromatic compounds (map01220)
* Naphthalene family (map07114)

[Modules]
* Naphthalene degradation, naphthalene => salicylate (M00534)

[Classification]
* Pesticides > Obsolete pesticides > Others > Fumigants

[Cross-references]
* CAS: 91-20-3
* PubChem: 4087
* ChEBI: 16482
* KNApSAcK: C00001259
* PDB-CCD: NPY[PDBj]
* J-GLOBAL: J2.839H
